MetaCyc pathway: 4-hydroxy-2-nonenal detoxification

4 reactions in ModelSEED biochemistry, ordered through shared intermediates.

1. rxn37744 | RXN-13673.c | GSH + 4-hydroxy-2-nonenal <=> 4-hydroxy-2-nonenal-glutathione conjugate | EC 2.5.1.18; dG'0 -5.4 +/- 0.6 kcal/mol (eQuilibrator)
2. rxn37745 | RXN-13675.c | H2O + 4-hydroxy-2-nonenal-glutathione conjugate <=> L-Glutamate + 4-hydroxy-2-nonenal-[Cys-Gly] conjugate | EC 3.4.19.9; dG'0 -3.6 +/- 0.7 kcal/mol (eQuilibrator)
3. rxn37746 | RXN-13677.c | H2O + 4-hydroxy-2-nonenal-[Cys-Gly] conjugate <=> Glycine + 4-hydroxy-2-nonenal-[L-Cys] conjugate | EC 3.4.11.2; dG'0 -2.4 +/- 0.6 kcal/mol (eQuilibrator)
4. rxn42224 | unnamed reaction | Acetyl-CoA + 4-hydroxy-2-nonenal-[L-Cys] conjugate <=> CoA + H+ + 2-acetamido-3-[(4-hydroxy-1-oxononan-3-yl)sulfanyl]propanoate | EC 2.3.1.80; dG'0 -4.3 +/- 0.6 kcal/mol (eQuilibrator)

Classes: Detoxification